RNA-binding proteins

Organism: Plasmodium falciparum 3D7
Source: Malaria Parasite Metabolic Pathways (MPMP)

Category: Genetic Information Processing > Transcription - RNA modification and degradation

Proteins in the map:
- PF3D7_0414500: RNA-binding protein, putative
- PF3D7_1468800
- PF3D7_1119300: splicing factor U2AF small subunit, putative
- PF3D7_0920900: U4/U6 snRNA-associated-splicing factor, putative
- PF3D7_0935000: U2 small nuclear ribonucleoprotein B'', putative
- PF3D7_1402700: U2 snRNP-associated SURP motif-containing protein, putative
- PF3D7_1367100: U1 small nuclear ribonucleoprotein 70 kda homolog, putative
- PF3D7_1306900: U1 small nuclear ribonucleoprotein A, putative
- PF3D7_1224300: polyadenylate-binding protein 1, putative
- PF3D7_0629400: polyadenylate-binding protein 3, putative
- PF3D7_0923900: polyadenylate-binding protein 2, putative
- PF3D7_1360900: RNA-binding protein, putative
- PF3D7_1438800: mRNA-binding protein PUF3
- PF3D7_0606500: polypyrimidine tract binding protein, putative
- PF3D7_1236100: clustered-asparagine-rich protein
- PF3D7_1409800: CUGBP Elav-like family member 2
- PF3D7_0823200: RNA-binding protein, putative
- PF3D7_1359400: Cugbp Elav-like family member 1
- PF3D7_1454000: RNA-binding protein, putative
- PF3D7_0517300: serine/arginine-rich splicing factor 1
- PF3D7_1004400: RNA-binding protein, putative
- PF3D7_1119800: alternative splicing factor ASF-1, putative
- PF3D7_0503300: serine/arginine-rich splicing factor 12
- PF3D7_1006800: G-strand-binding protein 2
- PF3D7_1002400: transformer-2 protein homolog beta, putative
- PF3D7_1022400: serine/arginine-rich splicing factor 4
- PF3D7_0916700: RNA-binding protein musashi, putative
- PF3D7_1217200: multiple rna-binding domain-containing protein 1
- PF3D7_1224900: splicing factor 3B subunit 6, putative
- PF3D7_1420000: splicing factor 3B subunit 4, putative
- PF3D7_1321700: splicing factor 1
- PF3D7_1248200: RNA-binding protein, putative
- PF3D7_1020000
- PF3D7_0515000
- PF3D7_0728900
- PF3D7_0319500: RNA-binding protein, putative
- PF3D7_1112400
- PF3D7_1317400: zinc finger protein, putative
- PF3D7_0415500: nuclear cap-binding protein subunit 2, putative
- PF3D7_0615700: tho complex subunit 4, putative
- PF3D7_0815600: eukaryotic translation initiation factor 3 subunit G, putative
- PF3D7_0933000: cstf domain-containing protein, putative
- PF3D7_1024200: RNA-binding protein, putative
- PF3D7_1207500: RNA-binding protein, putative
- PF3D7_1320900: RNA-binding protein, putative
- PF3D7_1406000: RNA-binding protein 8a, putative
- PF3D7_0517700
- PF3D7_1235300: CCR4-NOT transcription complex subunit 4, putative
- PF3D7_0606100: RNA-binding protein, putative
- PF3D7_1107100
- PF3D7_1131000: RNA-binding protein s1, putative
- PF3D7_1360100: RNA-binding protein, putative
- PF3D7_0812500: RNA-binding protein, putative
- PF3D7_0405400: pre-mRNA-processing-splicing factor 8, putative
- PF3D7_0623400: mei2-like RNA-binding protein, putative, mei2
- PF3D7_1310700: PhIL1-interacting protein PhIP
- PF3D7_1317300: RNA-binding protein, putative
- PF3D7_0610200: RNA-binding protein, putative
- PF3D7_1326300: RNA-binding protein, putative
- PF3D7_0716000: RNA-binding protein, putative
- PF3D7_1110400: RNA-binding protein, putative
- PF3D7_0603100: RNA-binding protein, putative
- PF3D7_1405900: RNA-binding protein, putative
- PF3D7_0723900
- PF3D7_0929200: RNA-binding protein, putative
- PF3D7_1330800: RNA-binding protein, putative
- PF3D7_0416000: RNA-binding protein, putative
- PF3D7_0820100: RNA-binding protein, putative
- PF3D7_1132100: RNA-binding protein, putative
- PF3D7_0205700
- PF3D7_1022000: RNA-binding protein uis12, putative
- PF3D7_1445600: RNA-binding protein, putative
- PF3D7_1139100: RNA-binding protein, putative
- PF3D7_1353400: Ran-binding protein, putative
- PF3D7_0617300: RNA-binding protein, putative
- PF3D7_1135500: RNA-binding protein, putative
- PF3D7_1126800: alternative splicing factor sr-mg, putative
- PF3D7_1244400
- PF3D7_0518100
- PF3D7_0526000
- PF3D7_0604800: RAP protein, putative
- PF3D7_0628900: RAP protein, putative
- PF3D7_0707800
- PF3D7_1024600: RAP protein, putative
- PF3D7_1123600
- PF3D7_1226500
- PF3D7_1355200: RAP protein, putative
- PF3D7_1453600
- PF3D7_1470600: RAP21
- PF3D7_1114400: rap protein, putative
- PF3D7_0623700: ATP-dependent RNA helicase suv3, putative
- PF3D7_0218400: ATPdependent RNA helicase ddx47, putative
- PF3D7_0721300
- PF3D7_1419100: ATP-dependent RNA helicase ddx55
- PF3D7_1418900: ATP-dependent RNA helicase DBP4, putative
- PF3D7_0630900: ATP-dependent RNA helicase HAS1
- PF3D7_1307300: ATP-dependent RNA helicase dbp6
- PF3D7_1332700: ATP-dependent RNA helicase DBP8, putative
- PF3D7_0827000: ATP-dependent RNA helicase DBP10, putative
- PF3D7_1251500: ATP-dependent RNA helicase drs1, putative
- PF3D7_0422700
- PF3D7_1021500: ATP-dependent RNA helicase ROK1, putative
- PF3D7_0527900
- PF3D7_1302700: ATP-dependent RNA helicase dhr1, putative
- PF3D7_1445900: ATP-dependent RNA helicase ddx17
- PF3D7_0602100
- PF3D7_0504400: ATP-dependent helicase, putative
- PF3D7_0320800: ATP-dependent RNA helicase DDX6
- PF3D7_0807100: parasite specific helicase 3
- PF3D7_0810600: ATP-dependent RNA helicase dbp1, putative
- PF3D7_1459000: ATP-dependent RNA helicase DBP5
- PF3D7_1468700
- PF3D7_0321600: ATP-dependent RNA helicase ddx42, putative
- PF3D7_0821300: ATP-dependent RNA helicase dhx36, putative
- PF3D7_0909900: helicase ski2w
- PF3D7_0917600: pre-mRNA-splicing factor ATP-dependent RNA helicase PRP43, putative
- PF3D7_0209800
- PF3D7_1231600: pre-mRNA-splicing factor ATP-dependent RNA helicase PRP2, putative
- PF3D7_0508700: pre-mRNA-processing ATP-dependent RNA helicase PRP5, putative
- PF3D7_1364300: pre-mRNA-splicing factor ATP-dependent RNA helicase PRP16
- PF3D7_1030100: pre-mRNA-splicing factor ATP-dependent RNA helicase PRP22, putative
- PF3D7_0518500: ATP-dependent RNA helicase DDX23, putative
- PF3D7_1439100: DEAD/DEAH box helicase, putative
- PF3D7_0422500: pre-mRNA-splicing helicase BRR2, putative
- PF3D7_0703500: erythrocyte membrane-associated antigen
- PF3D7_1005500: regulator of nonsense transcripts 1, putative
- PF3D7_0504200: ATP-dependent RNA helicase ddx27, putative
- PF3D7_0903400: ATP-dependent RNA helicase ddx60, putative
- PF3D7_1031500
- PF3D7_1241800
- PF3D7_0521700: ATP-dependent RNA helicase ddx1, putative
- PF3D7_0310500
- PF3D7_0405000: ATP-dependent RNA helicase ddx51, putative
- PF3D7_1202000: ATP-dependent DNA/RNA helicase PSH2
- PF3D7_1445200: ATP-dependent RNA helicase MAK5, putative
- PF3D7_0411400: DEAD box ATP-dependent RNA helicase, putative
- PF3D7_0103600: ATP-dependent DNA/RNA helicase psh1
- PF3D7_1313400
- PF3D7_0605100
- PF3D7_1415300: RNA-binding protein Nova-1, putative
- PF3D7_0623600: splicing factor-like protein, putative
- PF3D7_1465900: 40S ribosomal protein S3
- PF3D7_0208200
- PF3D7_1469300: pre-rRNA-processing protein pno1, putative
- PF3D7_1435800
- PF3D7_0302800: RNA-binding protein, putative
- PF3D7_0510100: kh domain-containing protein, putative
- PF3D7_1011800: PRE-binding protein
- PF3D7_1359600: conserved Plasmodium protein, unknown function
- PF3D7_0518700
- PF3D7_0417100: mRNA-binding protein PUF2
- PF3D7_0621300: mRNA-binding protein puf3
- PF3D7_0814200: DNA/RNA-binding protein Alba 1
- PF3D7_1346300
- PF3D7_1006200: DNA/RNA-binding protein Alba 3
- PF3D7_1347500: DNA/RNA-binding protein Alba 4
- PF3D7_0216200: alba domain-containing protein, putative
- PF3D7_1202800: conserved Plasmodium protein, unknown function
- PF3D7_0418700
- PF3D7_1443800: pre-mrna-splicing factor cwc24
- PF3D7_1008600: zinc finger (ccch type) protein, putative
- PF3D7_0525000
- PF3D7_0906600: zinc finger protein, putative
- PF3D7_1425600: zinc finger protein, putative
- PF3D7_1358600: zinc finger protein, putative
- PF3D7_1019300: zinc finger protein, putative
- PF3D7_1210200: zinc finger protein, putative
- PF3D7_1315400: zinc finger (CCCH type) protein, putative
- PF3D7_0208700: shs2 domain-containing protein, putative
- PF3D7_0309800: YTH domain-containing protein 2, putative
- PF3D7_0409800: zinc finger protein, putative
- PF3D7_0516600: translation initiation factor IF-2 sporozoite surface antigen MB2
- PF3D7_0529500: cell cycle regulator protein, putative
- PF3D7_0531400: g-patch domain-containing protein, putative
- PF3D7_0602000: zinc finger protein, putative
- PF3D7_0623100: nuclear polyadenylated rna-binding protein nab2
- PF3D7_0624200: surp domain-containing protein, putative
- PF3D7_0811900: RNA-binding protein, putative
- PF3D7_0812700: U1 small nuclear ribonucleoprotein c, putative
- PF3D7_0818100: zinc finger protein, putative
- PF3D7_0907600: translation initiation factor SUI1, putative
- PF3D7_0924700: splicing factor 3A subunit 3, putative
- PF3D7_1110300: g-patch domain-containing protein, putative
- PF3D7_1134600: zinc finger protein, putative
- PF3D7_1207200: zinc finger protein, putative
- PF3D7_1243100: zinc finger protein, putative
- PF3D7_1244800: translation machinery-associated protein 46, putative
- PF3D7_1417500: H/ACA ribonucleoprotein complex subunit 4, putative
- PF3D7_1431200
- PF3D7_1450400: E3 ubiquitin-protein ligase znf598, putative
- PF3D7_1450600: S-adenosylmethionine-dependent methyltransferase, putative
- PF3D7_1464200: zinc finger ccch domain-containing protein, putative
- PF3D7_1464400: zinc finger protein, putative
- PF3D7_1466700: 60s ribosome subunit biogenesis protein nip7, putative
- PF3D7_1468400: zinc finger protein, putative
- PF3D7_1468900: zinc finger protein, putative
- PF3D7_1474500: splicing factor 3A subunit 1, putative
